Dual specificity protein phosphatase 5 (gene DUSP5, UniProt Q16690, HMDBP08912, locus 10q25); also called Dual specificity protein phosphatase hVH3

Organism: Homo sapiens
Type: enzyme
EC: 3.1.3.16, 3.1.3.48
Location: Nucleus (Potential)
General function: Involved in phosphatase activity
Specific function: Displays phosphatase activity toward several substrates. The highest relative activity is toward ERK1.
Domains: Rhodanese (PF00581), DSPc (PF00782)

Reactions
Protein tyrosine phosphate + Water = protein tyrosine + Phosphate (experimental data)
A phosphoprotein + Water = a protein + Phosphate (experimental data)

Pathways
MAPK signaling pathway (map04010)

Associated metabolites
Phosphate; Calcium; Water

Gene Ontology
Biological process: negative regulation of transcription, DNA-dependent; endoderm formation
Cellular component: nucleoplasm
Function: catalytic activity; hydrolase activity; phosphoric ester hydrolase activity; phosphatase activity; phosphoprotein phosphatase activity; protein tyrosine phosphatase activity; protein tyrosine/serine/threonine phosphatase activity; map kinase tyrosine/serine/threonine phosphatase activity; hydrolase activity, acting on ester bonds
Molecular function: MAP kinase tyrosine/serine/threonine phosphatase activity; protein tyrosine phosphatase activity
Process: protein amino acid dephosphorylation; dephosphorylation; phosphate metabolic process; phosphorus metabolic process; cellular metabolic process; metabolic process

References
PMID 15489334, PMID 15164054, PMID 7961985, PMID 7836374